# CHEBI:166824+CHEBI:53000+HLA-DPB1+HLA-DRA
Organism: Homo sapiens
Identifier: complex of CHEBI:166824_CHEBI:53000_P01903_P04440

Regulation collected from pathway and interaction resources:
LAG3 (Lymphocyte activation gene 3 protein) inhibits CHEBI:166824+CHEBI:53000+HLA-DPB1+HLA-DRA [SIGNOR; PMID 35413245]